# KDR-MAPK1-MAPK3-PRKCA-S1PR3 complex

Organism: Homo sapiens
Source: CORUM
Cell line: ML-1 thyroid follicular cancer cells
Purification: coimmunoprecipitation
Reference: PMID 20501673

S1P receptors form complexes with VEGFR-2 and the S1P3/VEGFR-2 complex associates with protein kinase C (PKC)-alpha and ERK1/2.

Subunits (5):
- KDR (kinase insert domain receptor): Vascular endothelial growth factor receptor 2
- MAPK3 (mitogen-activated protein kinase 3): Mitogen-activated protein kinase 3
- MAPK1 (mitogen-activated protein kinase 1): Mitogen-activated protein kinase 1
- PRKCA (protein kinase C alpha): Protein kinase C alpha type
- S1PR3 (sphingosine-1-phosphate receptor 3): Sphingosine 1-phosphate receptor 3

Synonyms: VEGFR2-S1PR3-ERK1/2-PKC-alpha complex; KDR-S1P3-ERK1/2-PKC-alpha complex
Functions: G protein-coupled receptor signaling pathway; cell migration; cellular response to vascular endothelial growth factor stimulus; vascular endothelial growth factor receptor signaling pathway; ERK1 and ERK2 cascade
